Pathway: pentose phosphate pathway
Organism: Streptococcus pneumoniae (strain Taiwan19F-14)

Class: Carbohydrate degradation

Sub-pathway: D-ribose 5-phosphate from D-ribulose 5-phosphate (non-oxidative stage)
Step 1 of 1: Ribose-5-phosphate isomerase A, gene rpiA (SPT_1374), UniProt C1CS62, EC 5.3.1.6
  aldehydo-D-ribose 5-phosphate = D-ribulose 5-phosphate [RHEA:14657]
  Evidence for the pathway: by sequence model
